DPPA4 (developmental pluripotency associated 4)
Signalling relations curated in SPIKE. Organism: Homo sapiens.

Interacts with: SH3GL3 (IP) [PMID 16169070, 16713569]; SH3GL1 (IP) [PMID 16169070]; EMD (IP) [PMID 16169070]; LDOC1 (IP) [PMID 16189514]; CRK (IP) [PMID 16189514, 16713569]; DPPA2 (IP) [PMID 16189514]; VIM (IP) [PMID 16169070]